Organism: Homo sapiens

Steps, following the curated links (steps without a link are placed after those that make their inputs):

1. Binding
insulin [extracellular] + insulin receptor [integral component of plasma membrane] → insulin:insulin receptor [plasma membrane]
Where:
  insulin = complex of insulin A, insulin B
  insulin A: any of INS
  insulin B: any of INS
  insulin receptor (as a complex) = complex of insulin receptor, insulin receptor
  insulin receptor: family of Homo sapiens INSR; Drosophila melanogaster InR
  insulin:insulin receptor = complex of insulin, insulin receptor
Evidence (PubMed): 16307172, 11282081, 15734146, 11897402
Next: step 2

2. Autophosphorylation
insulin receptor → insulin receptor_p
Location: integral component of plasma membrane
Where:
  insulin receptor_p = complex of insulin receptor_p {phosphorylated}, insulin receptor_p {phosphorylated}
Evidence (PubMed): 16307172, 11282081, 15734146, 11897402
Next: step 3, step 8

3. Binding
insulin receptor_p [integral component of plasma membrane] + IRS [cytosol] → insulin receptor_p:IRS {form 1} [plasma membrane]
Where:
  IRS: family of Homo sapiens IRS4, IRS1, IRS2; Caenorhabditis elegans ist-1; Drosophila melanogaster chico
  insulin receptor_p:IRS {form 1} = complex of IRS, insulin receptor_p
Evidence (PubMed): 16307172, 11897402, 17010638
Next: step 4

4. Phosphorylation
IRS → IRS_p {phosphorylated}
Location: extrinsic component of cytoplasmic side of plasma membrane
Enzyme or catalyst: insulin receptor_p [integral component of plasma membrane]
Where:
  IRS_p: family of Homo sapiens IRS4, IRS1, IRS2; Caenorhabditis elegans ist-1; Drosophila melanogaster chico
Evidence (PubMed): 16307172, 11897402, 17374994, 16458527, 15734146
Next: step 7, step 5

5. Binding
Grb2 [cytosol] + IRS_p {phosphorylated} [extrinsic component of cytoplasmic side of plasma membrane] → insulin receptor_p:IRS_p:Grb2:Sos [extrinsic component of cytoplasmic side of plasma membrane]
Where:
  Grb2: family of Homo sapiens GRB2; Caenorhabditis elegans sem-5; Drosophila melanogaster drk; Mus musculus Grb2; Xenopus laevis grb2.L
  insulin receptor_p:IRS_p:Grb2:Sos = complex of Grb2:Sos {form 1}, insulin receptor_p, IRS_p {phosphorylated}
  Grb2:Sos {form 1} = complex of Sos, Grb2
  Sos: family of Homo sapiens SOS1, SOS2; Caenorhabditis elegans sos-1; Drosophila melanogaster Sos
Evidence (PubMed): 17374994, 15734146, 16998536
Next: step 6

6. Gdp-gtp exchange
Ras:GDP {form 1} → Ras:GTP {form 1}
Location: plasma membrane (internal side of plasma membrane)
Regulated by: Sos [extrinsic component of cytoplasmic side of plasma membrane]
Where:
  Ras:GDP {form 1} = complex of Ras, GDP
  Ras: family of Homo sapiens KRAS, HRAS, NRAS; Caenorhabditis elegans let-60; Drosophila melanogaster Ras85D
  Ras:GTP {form 1} = complex of GTP, Ras
Evidence (PubMed): 16916571, 17097148
Next: step 13

7. Binding
IRS_p {phosphorylated} [extrinsic component of cytoplasmic side of plasma membrane] + PI3K {form 1} [cytosol] → insulin receptor_p:IRS_p:PI3K [plasma membrane]
Where:
  PI3K {form 1} = complex of p85, p110
  p85: any of PIK3R1, PIK3R2
  p110: any of PIK3CD, PIK3CB, PIK3CA
  insulin receptor_p:IRS_p:PI3K = complex of IRS_p {phosphorylated}, PI3K {form 1}, insulin receptor_p
Evidence (PubMed): 16307172, 17641274, 15734146, 11897402

8. Binding
Shc [cytosol] + insulin receptor_p [integral component of plasma membrane] → insulin receptor_p:Shc [plasma membrane]
Where:
  Shc: any of SHC3, SHC1, SHC2
  insulin receptor_p:Shc = complex of insulin receptor_p, Shc
Evidence (PubMed): 16916571
Next: step 9

9. Phosphorylation
Shc → Shc_p {phosphorylated}
Location: extrinsic component of cytoplasmic side of plasma membrane
Enzyme or catalyst: insulin receptor_p [integral component of plasma membrane]
Where:
  Shc_p: any of SHC3, SHC1, SHC2
Evidence (PubMed): 11377828
Next: step 10

10. Binding
Shc_p {phosphorylated} [extrinsic component of cytoplasmic side of plasma membrane] + Grb2 [cytosol] → insulin receptor_p:Shc_p:Grb2:Sos [plasma membrane]
Where:
  insulin receptor_p:Shc_p:Grb2:Sos = complex of Grb2:Sos {form 1}, Shc_p {phosphorylated}, insulin receptor_p
Evidence (PubMed): 16916571, 11377828
Next: step 11

11. Gdp-gtp exchange
Ras:GDP {form 1} → Ras:GTP {form 1}
Location: plasma membrane (internal side of plasma membrane)
Regulated by: Sos [extrinsic component of cytoplasmic side of plasma membrane]
Evidence (PubMed): 16916571, 17097148
Next: step 13

12. Dephosphorylation
Raf_p {2 x phosphorylated} → Raf_p {phosphorylated}
Location: cytosol
Enzyme or catalyst: PP2A
Where:
  Raf_p: family of Homo sapiens RAF1, BRAF, ARAF; Caenorhabditis elegans lin-45; Drosophila melanogaster Raf
  PP2A: any of PPP2R3B, PPP2R1B, PPP2R1A, PPP2R5E, PPP2R2B, PPP2R2C, PTPA, PPP2R5C, PPP2R5D, PPP2R5B, PPP2R5A, PPP2R3A
Evidence (PubMed): 17097148
Next: step 13

13. Binding
Raf_p {phosphorylated} [cytosol] + Ras:GTP {form 1} [plasma membrane (internal side of plasma membrane)] → RAS:GTP:RAF:14-3-3 [plasma membrane (internal side of plasma membrane)]
Where:
  RAS:GTP:RAF:14-3-3 = complex of RAF:14-3-3 {form 3}, Ras:GTP {form 1}
  RAF:14-3-3 {form 3} = complex of 14-3-3, Raf_p {phosphorylated}
  14-3-3: family of Homo sapiens YWHAZ, YWHAE, YWHAH, YWHAQ, SFN, YWHAB, YWHAG; Caenorhabditis elegans par-5
Evidence (PubMed): 17097148
Next: step 14

14. Activation
Raf_p {phosphorylated} → Raf_p_act {phosphorylated}
Location: extrinsic component of cytoplasmic side of plasma membrane
Regulated by: Ras:GTP {form 1} [plasma membrane (internal side of plasma membrane)]
Where:
  Raf_p_act: family of Homo sapiens RAF1, BRAF, ARAF; Caenorhabditis elegans lin-45; Drosophila melanogaster Raf
Evidence (PubMed): 16916571, 17097148
Next: step 15

15. Dissociation
RAS:GTP:RAF:14-3-3 [plasma membrane (internal side of plasma membrane)] → Ras:GTP {form 1} [plasma membrane (internal side of plasma membrane)] + RAF:14-3-3 {form 1} [cytosol]
Where:
  RAF:14-3-3 {form 1} = complex of Raf_p_act {phosphorylated}, 14-3-3
Evidence (PubMed): 17097148

16. Binding
4EBP-1 + eIF4E → eIF4E:4EBP-1
Location: cytosol
Where:
  4EBP-1: any of EIF4EBP1
  eIF4E: family of Homo sapiens EIF4E; Drosophila melanogaster eIF4E1
  eIF4E:4EBP-1 = complex of eIF4E, 4EBP-1
Evidence (PubMed): 18651095

17. Phosphorylation
TSC2 → TSC2_p {phosphorylated}
Location: cytosol
Enzyme or catalyst: AMPK
Where:
  TSC2: family of Homo sapiens TSC2; Drosophila melanogaster gig
  TSC2_p: family of Homo sapiens TSC2; Drosophila melanogaster gig
  AMPK: any of PRKAA1, PRKAG2, PRKAB2, PRKAG1, PRKAB1, PRKAA2, PRKAG3
Evidence (PubMed): 18651095, 17097148
Next: step 18

18. Phosphorylation
TSC2_p {phosphorylated} → TSC2_p {2 x phosphorylated}
Location: cytosol
Enzyme or catalyst: GSK3b
Where:
  GSK3b: any of GSK3B
Evidence (PubMed): 18651095, 17097148

19. Translocation
GLUT4 [cytosol] → GLUT4 [integral component of plasma membrane]
Where:
  GLUT4: any of SLC2A4
Evidence (PubMed): 17641274, 15734146

20. Binding
rapamycin:FKBP12 + TOR → rapamycin:FKBP12:TOR
Location: cytosol
Where:
  rapamycin:FKBP12 = complex of rapamycin, FKBP12
  rapamycin = sirolimus
  FKBP12: any of FKBP1A
  TOR: family of Homo sapiens MTOR; Caenorhabditis elegans let-363; Drosophila melanogaster mTor
  rapamycin:FKBP12:TOR = complex of TOR, rapamycin:FKBP12
Evidence (PubMed): 18651095

Participating genes (sub-pathways included) (83): AKT1, AKT2, AKT3, ARAF, BAD, BRAF, EIF4A1, EIF4A2, EIF4E, EIF4EBP1, EIF4G1, EIF4G3, ELK1, FKBP1A, FOXO1, FOXO3, FOXO4, FOXO6, GRB2, GSK3B, GYS1, GYS2, HRAS, IGS_0000040, IGS_0000056, IMR_0100839, INS, INSR, IRS1, IRS2, IRS4, KRAS, MAP2K1, MAP2K2, MAPK1, MAPK3, MTOR, NRAS, O44405, PDPK1, PIK3CA, PIK3CB, PIK3CD, PIK3R1, PIK3R2, PPP2R1A, PPP2R1B, PPP2R2B, PPP2R2C, PPP2R3A, PPP2R3B, PPP2R5A, PPP2R5B, PPP2R5C, PPP2R5D, PPP2R5E, PRKAA1, PRKAA2, PRKAB1, PRKAB2, PRKAG1, PRKAG2, PRKAG3, PTEN, PTPA, RAF1, RHEB, RPS6, RPS6KB1, SFN, SHC1, SHC2, SHC3, SLC2A4, SOS1, SOS2, TSC2, YWHAB, YWHAE, YWHAG, YWHAH, YWHAQ, YWHAZ
Drosophila melanogaster genes: Akt, Dsor1, InR, Pdk1, Pten, Raf, Ras85D, Rheb, Sos, chico, drk, eIF4A, eIF4E1, eIF4G1, foxo, gig, mTor, rl
Caenorhabditis elegans genes: akt-1, daf-16, ist-1, let-363, let-60, lin-45, mek-2, mpk-1, par-5, pdk-1, sem-5, sos-1
Mus musculus genes: Grb2
Xenopus laevis genes: grb2.L

These steps make up the pathway: Insulin receptor signaling ( Insulin receptor signaling )
INOH (Pathway Commons 12) IEV_0000487; GO: insulin receptor signaling pathway (GO:0008286)

Child pathways:
- AKT(PKB)-TOR signaling ( Insulin receptor signaling ) (followed by: )
- ERK cascade ( Insulin receptor signaling )
- AKT(PKB)-FOXO signaling ( Insulin receptor signaling )
- AKT(PKB)-GSK3beta signaling ( Insulin receptor signaling )
- AKT(PKB)-Bad signaling ( Insulin receptor signaling )

Evidence (PubMed): 16916571, 16307172, 15734146, 11897402, 17097148, 17641274